Fenthion
Danio rerio, Comparative Toxicogenomics Database, MeSH D005284

Fenthion results in decreased expression of mRNA:
- rad18, rad51, xrcc2, xrcc6 (PMID 33221015)

Fenthion results in increased expression of protein:
- h2ax (PMID 33221015)

Interactions in context:
- Fenthion inhibits the reaction [[6-fluorotestosterone co-treated with Norgestrel] binds to and results in increased activity of AR protein] (PMID 33049310)
- Fenthion binds to and results in increased activity of ESR2A protein (PMID 33049310)
- Fenthion binds to and results in increased activity of ESR2B protein (PMID 33049310)
- [terbufos co-treated with Fenthion] results in increased expression of RAD51 mRNA (PMID 33221015)
- Fenthion binds to and results in increased activity of THRAA protein (PMID 33049310)
- [terbufos co-treated with Fenthion] results in increased expression of XRCC2 mRNA (PMID 33221015)

Effects on cell and tissue processes:
- Fenthion results in decreased hatching, in Embryo, Nonmammalian (PMID 33221015)
- [terbufos co-treated with Fenthion] results in decreased hatching, in Embryo, Nonmammalian (PMID 33221015)
